# R1128A
KEGG compound C18840

[Properties]
* Formula: C17H14O5
* Exact mass: 298.0841
* Mol weight: 298.2901

[Classification]
* Lipids > PK  Polyketides > PK13 Aromatic polyketides > PK1304 Anthracenes and phenanthrenes

[Cross-references]
* CAS: 135161-96-5
* PubChem: 124489514
* ChEBI: 82001
